5,6-dihydrothymine
Sus scrofa, Comparative Toxicogenomics Database, MeSH C042836

Effects on cell and tissue processes:
- [Bungarotoxins affects metabolic process] which results in decreased abundance of 5,6-dihydrothymine, in Serum (PMID 34343594)
